OptFlux repository model iCM925: Phenylalanine metabolism /// Phenylalanine, tyrosine and tryptophan biosynthesis
Organism: an organism that the file does not name
1 reaction and 4 genes.

1. Phenylalanine transaminase (PHETA1), EC 2.6.1.1, 2.6.1.5, 2.6.1.57
   akg + phe-L <=> glu-L + phpyr  (cytoplasm)
   Genes: Cbei_1318 or Cbei_4316 or Cbei_4794 or Cbei_1812